TCEAL1 (transcription elongation factor A (SII)-like 1)
Signalling relations curated in SPIKE. Organism: Homo sapiens.

- Interacts with: USP11 (IP) [PMID 17353931]; PPP2R2A (IP) [PMID 17353931]; HSPA4L (IP) [PMID 17353931]; SSR3 (IP) [PMID 17353931]